Organism: Homo sapiens

## Subunits
BRCA1-associated RING domain protein 1 (BARD1, UniProt Q99728), EC 6.3.2.-. Probable E3 ubiquitin-protein ligase. The BRCA1-BARD1 heterodimer specifically mediates the formation of 'Lys-6'-linked polyubiquitin chains and coordinates a diverse range of cellular pathways such as DNA damage repair, ubiquitination and transcriptional regulation to maintain genomic stability. Plays a central role in the control of the cell cycle in response to DNA damage. Acts by mediating ubiquitin E3 ligase activity that is required for its tumor suppressor function. Also forms a heterodimer with CSTF1/CSTF-50 to modulate mRNA processing and RNAP II stability by inhibiting pre-mRNA 3' cleavage.
Breast cancer type 1 susceptibility protein (BRCA1, UniProt P38398), EC 6.3.2.-. E3 ubiquitin-protein ligase that specifically mediates the formation of 'Lys-6'-linked polyubiquitin chains and plays a central role in DNA repair by facilitating cellular responses to DNA damage. It is unclear whether it also mediates the formation of other types of polyubiquitin chains. The E3 ubiquitin-protein ligase activity is required for its tumor suppressor function. The BRCA1-BARD1 heterodimer coordinates a diverse range of cellular pathways such as DNA damage repair, ubiquitination and transcriptional regulation to maintain genomic stability. Regulates centrosomal microtubule nucleation. Required for normal cell cycle progression from G2 to mitosis. Required for appropriate cell cycle arrests after ionizing irradiation in both the S-phase and the G2 phase of the cell cycle. Involved in transcriptional regulation of P21 in response to DNA damage. Required for FANCD2 targeting to sites of DNA damage. May function as a transcriptional regulator. Inhibits lipid synthesis by binding to inactive phosphorylated ACACA and preventing its dephosphorylation. Contributes to homologous recombination repair (HRR) via its direct interaction with PALB2, fine-tunes recombinational repair partly through its modulatory role in the PALB2-dependent loading of BRCA2-RAD51 repair machinery at DNA breaks. Component of the BRCA1-RBBP8 complex which regulates CHEK1 activation and controls cell cycle G2/M checkpoints on DNA damage via BRCA1-mediated ubiquitination of RBBP8.
Breast cancer type 2 susceptibility protein (BRCA2, UniProt P51587). Involved in double-strand break repair and/or homologous recombination. Binds RAD51 and potentiates recombinational DNA repair by promoting assembly of RAD51 onto single-stranded DNA (ssDNA). Acts by targeting RAD51 to ssDNA over double-stranded DNA, enabling RAD51 to displace replication protein-A (RPA) from ssDNA and stabilizing RAD51-ssDNA filaments by blocking ATP hydrolysis. Part of a PALB2-scaffolded HR complex containing RAD51C and which is thought to play a role in DNA repair by HR. May participate in S phase checkpoint activation. Binds selectively to ssDNA, and to ssDNA in tailed duplexes and replication fork structures. May play a role in the extension step after strand invasion at replication-dependent DNA double-strand breaks; together with PALB2 is involved in both POLH localization at collapsed replication forks and DNA polymerization activity. In concert with NPM1, regulates centrosome duplication. Interacts with the TREX-2 complex (transcription and export complex 2) subunits PCID2 and DSS1, and is required to prevent R-loop-associated DNA damage and thus transcription-associated genomic instability. Silencing of BRCA2 promotes R-loop accumulation at actively transcribed genes in replicating and non-replicating cells, suggesting that BRCA2 mediates the control of R-loop associated genomic instability, independently of its known role in homologous recombination (PubMed:24896180).

Enzyme or complex: BRCA1-BARD1-BRCA2-DNA damage complex III